Organism: Mus musculus
Source: miRTarBase
Content: experimentally tested microRNA to target interactions; genes are those of the organism named

Weak evidence from HITS-CLIP, PMID 19536157 (2):
- Nedd4l (neural precursor cell expressed, developmentally down-regulated gene 4-like)
- Slc10a2 (solute carrier family 10, member 2)

Weak evidence from HITS-CLIP, PMID 21258322 (7):
- Rpusd2 (RNA pseudouridylate synthase domain containing 2)
- Ccr9 (C-C motif chemokine receptor 9)
- Mrpl19 (mitochondrial ribosomal protein L19)
- Opa3 (optic atrophy 3)
- Tmcc3 (transmembrane and coiled coil domains 3)
- Midn (midnolin)
- Ca10 (carbonic anhydrase 10)

Weak evidence from HITS-CLIP, PMID 23142080 (25):
Pcdhb5, Col4a1, Rnf170, Ccnd1, Pld5, Sp3, Atp10b, Cd69, Zfp871, Sco1, Mkrn2os, Klhl31, Nr3c1, Btg2, Hcn1, Acot2, Foxp1, Dcaf6, Bmp2, Znrf1, Nid1, Tspyl5, Homer1, Slc16a6, Kcnc3

Weak evidence from HITS-CLIP, PMID 23597149 (2):
- Itih5 (inter-alpha-trypsin inhibitor, heavy chain 5)
- Adra1b (adrenergic receptor, alpha 1b)

Weak evidence from HITS-CLIP, PMID 25083871 (5):
Atp2b2 Cdh12 Maf Shisa3 Zzz3

Weak evidence from HITS-CLIP, PMID 26203562 (1):
Gpx5

microRNA: mmu-miR-1897-5p
